decabromodiphenyl ethane
Mus musculus, Comparative Toxicogenomics Database, MeSH C491509

Decabromodiphenyl ethane results in increased expression of mRNA:
- Mogat1, Nr1h4, Pparg, Pygl (PMID 35817173)

Decabromodiphenyl ethane results in decreased expression of mRNA:
- Nr0b2 (PMID 35817173)

Effects on cell and tissue processes:
- decabromodiphenyl ethane affects acetate metabolic process, in Liver (PMID 35817173)
- [decabromodiphenyl ethane affects acetate metabolic process] which results in increased abundance of Acetates, in Liver (PMID 35817173)
- decabromodiphenyl ethane affects alanine metabolic process, in Liver (PMID 35817173)
- [decabromodiphenyl ethane affects alanine metabolic process] which results in increased abundance of Alanine, in Liver (PMID 35817173)
- decabromodiphenyl ethane affects amino-acid betaine metabolic process, in Liver (PMID 35817173)
- [decabromodiphenyl ethane affects amino-acid betaine metabolic process] which results in decreased abundance of Betaine, in Liver (PMID 35817173)
- decabromodiphenyl ethane affects asparagine metabolic process, in Liver (PMID 35817173)
- [decabromodiphenyl ethane affects asparagine metabolic process] which results in increased abundance of Asparagine, in Liver (PMID 35817173)
- decabromodiphenyl ethane affects butyrate metabolic process, in Liver (PMID 35817173)
- [decabromodiphenyl ethane affects butyrate metabolic process] which results in increased abundance of 3-Hydroxybutyric Acid, in Liver (PMID 35817173)
- decabromodiphenyl ethane affects cholesterol metabolic process, in Liver (PMID 35817173)
- [decabromodiphenyl ethane affects cholesterol metabolic process] which affects the abundance of Cholesterol, in Liver (PMID 35817173)
- decabromodiphenyl ethane affects choline metabolic process, in Liver (PMID 35817173)
- [decabromodiphenyl ethane affects choline metabolic process] which results in decreased abundance of Choline, in Liver (PMID 35817173)
- decabromodiphenyl ethane affects citrate metabolic process, in Liver (PMID 35817173)
- [decabromodiphenyl ethane affects citrate metabolic process] which results in increased abundance of Citric Acid, in Liver (PMID 35817173)
- decabromodiphenyl ethane affects creatine metabolic process, in Liver (PMID 35817173)
- [decabromodiphenyl ethane affects creatine metabolic process] which results in increased abundance of Creatine, in Liver (PMID 35817173)
- decabromodiphenyl ethane affects fumarate metabolic process, in Liver (PMID 35817173)
- [decabromodiphenyl ethane affects fumarate metabolic process] which results in decreased abundance of Fumarates, in Liver (PMID 35817173)
- decabromodiphenyl ethane affects glucose metabolic process, in Liver (PMID 35817173)
- [decabromodiphenyl ethane affects glucose metabolic process] which results in decreased abundance of Glucose, in Liver (PMID 35817173)
- decabromodiphenyl ethane affects glutamate metabolic process, in Liver (PMID 35817173)
- [decabromodiphenyl ethane affects glutamate metabolic process] which results in increased abundance of Glutamic Acid, in Liver (PMID 35817173)
- decabromodiphenyl ethane affects glutamine metabolic process, in Liver (PMID 35817173)
- [decabromodiphenyl ethane affects glutamine metabolic process] which affects the abundance of Glutamine, in Liver (PMID 35817173)
- decabromodiphenyl ethane affects glutathione metabolic process, in Liver (PMID 35817173)
- [decabromodiphenyl ethane affects glutathione metabolic process] which results in increased abundance of Glutathione Disulfide, in Liver (PMID 35817173)
- decabromodiphenyl ethane affects glycine metabolic process, in Liver (PMID 35817173)
- [decabromodiphenyl ethane affects glycine metabolic process] which results in increased abundance of dimethylglycine, in Liver (PMID 35817173)
- decabromodiphenyl ethane affects glycogen catabolic process, in Liver (PMID 35817173)
- decabromodiphenyl ethane affects glycogen metabolic process, in Liver (PMID 35817173)
- [decabromodiphenyl ethane affects glycogen metabolic process] which results in decreased abundance of Glycogen, in Liver (PMID 35817173)
- decabromodiphenyl ethane affects hypoxanthine metabolic process, in Liver (PMID 35817173)
- [decabromodiphenyl ethane affects hypoxanthine metabolic process] which results in decreased abundance of Hypoxanthine, in Liver (PMID 35817173)
- decabromodiphenyl ethane affects isoleucine metabolic process, in Liver (PMID 35817173)
- [decabromodiphenyl ethane affects isoleucine metabolic process] which results in increased abundance of Isoleucine, in Liver (PMID 35817173)
- decabromodiphenyl ethane affects lactate metabolic process, in Liver (PMID 35817173)
- [decabromodiphenyl ethane affects lactate metabolic process] which results in increased abundance of Lactic Acid, in Liver (PMID 35817173)
- decabromodiphenyl ethane affects leucine metabolic process, in Liver (PMID 35817173)
- [decabromodiphenyl ethane affects leucine metabolic process] which results in increased abundance of Leucine, in Liver (PMID 35817173)
- decabromodiphenyl ethane affects lipid biosynthetic process, in Liver (PMID 35817173)
- [decabromodiphenyl ethane affects lipid biosynthetic process] which results in increased abundance of Lipids, in Liver (PMID 35817173)
- decabromodiphenyl ethane affects lysine metabolic process, in Liver (PMID 35817173)
- [decabromodiphenyl ethane affects lysine metabolic process] which affects the abundance of Lysine, in Liver (PMID 35817173)
- decabromodiphenyl ethane affects pyruvate metabolic process, in Liver (PMID 35817173)
- [decabromodiphenyl ethane affects pyruvate metabolic process] which results in increased abundance of Pyruvic Acid, in Liver (PMID 35817173)
- decabromodiphenyl ethane affects sarcosine metabolic process, in Liver (PMID 35817173)
- [decabromodiphenyl ethane affects sarcosine metabolic process] which results in increased abundance of Sarcosine, in Liver (PMID 35817173)
- decabromodiphenyl ethane affects taurine metabolic process, in Liver (PMID 35817173)
- [decabromodiphenyl ethane affects taurine metabolic process] which results in decreased abundance of Taurine, in Liver (PMID 35817173)
- [decabromodiphenyl ethane affects taurine metabolic process] which results in increased abundance of Taurine, in Liver (PMID 35817173)
- decabromodiphenyl ethane affects threonine metabolic process, in Liver (PMID 35817173)
- [decabromodiphenyl ethane affects threonine metabolic process] which results in increased abundance of Threonine, in Liver (PMID 35817173)
- decabromodiphenyl ethane affects triglyceride metabolic process, in Liver (PMID 35817173)
- [decabromodiphenyl ethane affects triglyceride metabolic process] which affects the abundance of Triglycerides, in Liver (PMID 35817173)
- decabromodiphenyl ethane affects tyrosine metabolic process, in Liver (PMID 35817173)
- [decabromodiphenyl ethane affects tyrosine metabolic process] which results in increased abundance of Tyrosine, in Liver (PMID 35817173)
- decabromodiphenyl ethane affects uridine metabolic process, in Liver (PMID 35817173)
- [decabromodiphenyl ethane affects uridine metabolic process] which results in increased abundance of Uridine, in Liver (PMID 35817173)
- decabromodiphenyl ethane affects valine metabolic process, in Liver (PMID 35817173)
- [decabromodiphenyl ethane affects valine metabolic process] which results in increased abundance of Valine, in Liver (PMID 35817173)
- decabromodiphenyl ethane affects xanthine metabolic process, in Liver (PMID 35817173)
- [decabromodiphenyl ethane affects xanthine metabolic process] which results in increased abundance of Xanthine, in Liver (PMID 35817173)
